SUFU mutation
KEGG variant 51684v1, Homo sapiens
Type: Loss of function
Gene: SUFU  suppressor of fused homolog isoform 1

## Variations
* mutations; OmimVar: 607035

## Networks
* HH signaling (nt06501)

## Diseases
* Joubert syndrome and related disorders (H00530)
* Basal cell nevus syndrome (H00895)

## References
* Sasai N et al. Hedgehog Signal and Genetic Disorders. Front Genet 10:1103 (2019) doi:10.3389/fgene.2019.01103
